A drug

## Properties
  Formula: 5SO4. 4Fe. 2OH
  Exact mass: 737.5039
  Mol weight: 737.72

## Efficacy
  Hemostatic

Name of this drug: Ferric subsulfate (USP)
KEGG drug D08921

## Cross-references
  CAS: 1310-45-8
  PubChem: 96025604
  LigandBox: D08921
